MNXR198351: glycine betaine,NADH:oxygen oxidoreductase (demethylating)

Reaction: NADH + H(+) + glycine betaine + O2 = formaldehyde + N,N-dimethylglycine + NAD(+) + H2O
Mass and charge balanced.
Compounds:
- NADH (MNXM10; chebi:57945), C21H27N7O14P2, charge -2, SMILES NC(=O)C1=CN([C@@H]2O[C@H](COP(=O)([O-])OP(=O)([O-])OC[C@H]3O[C@@H](N4C=NC5=C4N=CN=C5N)[C@H](O)[C@@H]3O)[C@@H](O)[C@H]2O)C=CC1
- H(+) (MNXM1; mnx:PROTON), H, charge 1, SMILES [H+]
- glycine betaine (MNXM289; chebi:17750), C5H11NO2, charge 0, SMILES C[N+](C)(C)CC(=O)[O-]
- O2 (MNXM735438; chebi:15379), O2, charge 0, SMILES O=O
- formaldehyde (MNXM1364673; chebi:16842), CH2O, charge 0, SMILES [H]C([H])=O
- N,N-dimethylglycine (MNXM464; chebi:58251), C4H9NO2, charge 0, SMILES C[NH+](C)CC(=O)[O-]
- NAD(+) (MNXM8; chebi:57540), C21H26N7O14P2, charge -1, SMILES NC(=O)C1=CC=C[N+]([C@@H]2O[C@H](COP(=O)([O-])OP(=O)([O-])OC[C@H]3O[C@@H](N4C=NC5=C4N=CN=C5N)[C@H](O)[C@@H]3O)[C@@H](O)[C@H]2O)=C1
- H2O (WATER; mnx:WATER), H2O, charge 0, SMILES [H]O[H]
EC numbers: 1.14.13.251 (glycine betaine monooxygenase)

The same reaction in each source database:
- KEGG R13016 (glycine betaine,NADH:oxygen oxidoreductase (demethylating)): Betaine + NADH + H+ + Oxygen <=> N,N-Dimethylglycine + NAD+ + Formaldehyde + H2O
- MetaCyc RXN-22705: glycine betaine + dioxygen + NADH + H+ => N,N-dimethylglycine + formaldehyde + NAD+ + H2O
- Rhea 45700: glycine betaine + NADH + O2 + H(+) = N,N-dimethylglycine + formaldehyde + NAD(+) + H2O
